ADAM33 protein (gene ADAM33, UniProt A6QPR2, BMDBP02452)

Organism: Bos taurus
Type: enzyme
General function: Involved in metalloendopeptidase activity

Associated metabolites
Zinc